4-chloro-2-methylphenoxyacetate degradation

Source: MetaCyc pathway diagram

Processes:
1. 2-oxoglutarate + 4-chloro-2-methylphenoxyacetate + O2 => CO2 + 2-methyl-4-chlorophenol + succinate + glyoxylate
   catalysed by: TfdA
2. H+ + O2 + NADPH + 2-methyl-4-chlorophenol => NADP+ + H2O + 5-chloro-3-methylcatechol
   catalysed by: 2,4-dichlorophenol 6-monooxygenase II; TfdB

Identifier: PWY-6086
